Compound: cis-(Z)-Flupenthixol
KEGG compound C11191

Properties
  Formula: C23H25F3N2OS
  Exact mass: 434.164
  Mol weight: 434.5176

Cross-references
  CAS: 53772-82-0
  PubChem: 13372
  ChEBI: 10454
  NIKKAJI: J10.870G
